EC 2.5.1.62: chlorophyll synthase (BRENDA) (part 2 of 2)
Reaction: chlorophyllide a + phytyl diphosphate = chlorophyll a + diphosphate

Proctor, M.S.; Chidgey, J.W.; Shukla, M.K.; Jackson, P.J.; Sobotka, R.; Hunter, C.N.; Hitchcock, A. Plant and algal chlorophyll synthases function in Synechocystis and interact with the YidC/Alb3 membrane insertase (2018), FEBS Lett., 592, 3062-3073 .
Organisms: Arabidopsis thaliana, Chlamydomonas reinhardtii
Protein: CHLG (Q38833) [Arabidopsis thaliana]; CHLRE_06g294750v5 (A8JFJ1) [Chlamydomonas reinhardtii]
Localisation: chloroplast [Arabidopsis thaliana, Chlamydomonas reinhardtii]
Subunits: the interaction between ChlG and Ycf39 is disrupted by high light stress [Arabidopsis thaliana, Chlamydomonas reinhardtii]
Cloning: expression in Synechocystis sp. PCC 6803 [Arabidopsis thaliana, Chlamydomonas reinhardtii]
Application: synthesis (expression of functional Arabidopsis thaliana chlorophyll synthase in cyanobacterial host Synechocystis sp. Synthesis of the plant chlorophyll synthase allows deletion of the otherwise essential native cyanobacterial gene. The interaction with membrane insertase YidC is maintained for the eukaryotic enzyme, HliD or Ycf39 do not copurify with ChlG) [Arabidopsis thaliana]; synthesis (expression of functional Chlamydomonas reinhardtii chlorophyll synthase in cyanobacterial host Synechocystis sp. Synthesis of the algal chlorophyll synthase allows deletion of the otherwise essential native cyanobacterial gene. The interaction with membrane insertase YidC is maintained for the eukaryotic enzyme, HliD or Ycf39 do not copurify with ChlG) [Chlamydomonas reinhardtii]
Names used: ChlG [Arabidopsis thaliana, Chlamydomonas reinhardtii]

Yu, X.; Hu, S.; He, C.; Zhou, J.; Qu, F.; Ai, Z.; Chen, Y.; Ni, D. Chlorophyll metabolism in postharvest tea (Camellia sinensis L.) leaves Variations in color values, chlorophyll derivatives, and gene expression levels under different withering treatments (2019), J. Agric. Food Chem., 67, 10624-10636 .
Organisms: Camellia sinensis
Expression: down-regulated (in postharvest leaf, CHLG expression exhibits a steady decrease during the withering process)
Source tissue: leaf
Application: food industry (changes of chlorophyll and its derivatives in postharvest tea leaves under different low-temperature treatments. At the initial stage of withering, a significant increase is observed in the chlorophyll content, expression of chlorophyll-synthesis-related enzymes and chlorophyll synthase activity in newly picked tea leaves. CHLG expression exhibits a steady decrease during the withering process. An obvious decrease is found in the content of L-glutamate as the foremost precursor substance of chlorophyll synthesis)